# IKBKE-AS1
Organism: Homo sapiens
Identifier: Q96MC9
Protein name: Putative uncharacterized protein IKBKE-AS1

Regulation collected from pathway and interaction resources:
1. AR (Androgen receptor) regulates transcription of IKBKE-AS1 [HTRIdb; PMID 20610535]